Chlorogenate (cpd00634) in ModelSEED biochemistry

formula C16H17O9, charge -1, mass 353.0; SMILES O=C(/C=C/c1ccc(O)c(O)c1)O[C@@H]1C[C@](O)(C(=O)[O-])C[C@@H](O)[C@H]1O; InChIKey CWVRJTMFETXNAD-JUHZACGLSA-M

Synonyms: (1S,3R,4R,5R)-3-[3-(3,4-dihydroxyphenyl)prop-2-enoyloxy]-1,4,5-trihydroxycyclohexanecarboxylate; 3-O-caffeoyl-D-quinic acid; trans-5-O-caffeoyl-D-quinate; Caffeoyl quinic acid; Chlorogenic acid; caffeoylquinate; chlorogenate anion; chlorogenic acid

KEGG C00852; MetaCyc CAFFEOYLQUINATE; ChEBI 57644

Formed in:
- Quinate + Caffeoyl-CoA <=> CoA + Chlorogenate (rxn01429, EC 2.3.1.133, 2.3.1.99)
- NADPH + O2 + H+ + p-Coumaroyl quinic acid => H2O + NADP + Chlorogenate (rxn03016, EC 1.14.13.36)
- p-Coumaroyl quinic acid => Chlorogenate (rxn04435)
- Chlorogenate [inside] <=> Chlorogenate [outside] (rxn12398)
- NADPH + O2 + p-Coumaroyl quinic acid => NADP + Chlorogenate (rxn30809)
- O2 + p-Coumaroyl quinic acid + Reduced flavin <=> H2O + H+ + Chlorogenate + Flavin (rxn43938)
Consumed in:
- H2O + Chlorogenate => H+ + Quinate + Caffeate (rxn02149, EC 3.1.1.42)
- Glucarate + Chlorogenate <=> Quinate + 2-O-Caffeoylglucarate (rxn02150, EC 2.3.1.98)
- H2O [inside] + Chlorogenate [inside] => H+ [outside] + Quinate [inside] + Caffeate [inside] (rxn12245)
- H2O + Chlorogenate => H+ + Quinate + CAFFEATE (rxn19301, EC 3.1.1.42)